(1H-Indol-3-yl)-N-methylmethanamine
KEGG compound C21602

Properties
* Formula: C10H12N2
* Exact mass: 160.1000
* Mol weight: 160.22

Reactions
* S-Adenosyl-L-methionine + 3-(Aminomethyl)indole <=> S-Adenosyl-L-homocysteine + (1H-Indol-3-yl)-N-methylmethanamine (R11698, EC 2.1.1.340)
* S-Adenosyl-L-methionine + (1H-Indol-3-yl)-N-methylmethanamine <=> S-Adenosyl-L-homocysteine + Gramine (R11699, EC 2.1.1.340)

Pathways
* Biosynthesis of various plant secondary metabolites (map00999)
* Biosynthesis of secondary metabolites (map01110)

Cross-references
* PubChem: 340125660
